One subsystem of Bordbar2010_Macrophage_Metabolism (BioModels MODEL1011090001), a genome-scale metabolic model of Homo sapiens: 1157 reactions (part 3 of 7).

reaction | equation | compartment | EC | gene rule | PMID
Glucuronidated compound transport | Etiocholan-3alpha-ol-17-one 3-glucuronide [cytoplasm] <-> Etiocholan-3alpha-ol-17-one 3-glucuronide [endoplasmic_reticulum] | several | - | - | -
1-Alkyl 2-Acylglycerol 3-Phosphocholine Transport, Vescicular | 1-alkyl 2-lysoglycerol 3-phosphocholine [extracellular] <-> 1-alkyl 2-lysoglycerol 3-phosphocholine [cytoplasm] | several | - | - | -
Aldosterone transport | Aldstrn c [cytoplasm] <-> Aldstrn c [extracellular] | several | - | - | -
S-Adenosyl-L-methionine intracellular diffusion | S-Adenosyl-L-methionine [cytoplasm] <-> S-Adenosyl-L-methionine [endoplasmic_reticulum] | several | - | - | -
S-Adenosyl-L-methionine reversible transport, mitochondrial | S-Adenosyl-L-methionine [cytoplasm] + S-Adenosyl-L-homocysteine [mitochondrion] <-> S-Adenosyl-L-homocysteine [cytoplasm] + S-Adenosyl-L-methionine [mitochondrion] | several | - | - | -
S-Adenosylhomocysteine transport, nucleus | S-Adenosyl-L-homocysteine [cytoplasm] <-> S-Adenosyl-L-homocysteine [nucleus] | several | - | - | -
S-Adenosyl-L-homocysteine intracellular diffusion | S-Adenosyl-L-homocysteine [cytoplasm] <-> S-Adenosyl-L-homocysteine [endoplasmic_reticulum] | several | - | - | -
S-Adenosyl-L-methionine transport, nucleus | S-Adenosyl-L-methionine [cytoplasm] <-> S-Adenosyl-L-methionine [nucleus] | several | - | - | -
AMP transporter, peroxisome | AMP C10H12N5O7P [cytoplasm] <-> AMP C10H12N5O7P [peroxisome] | several | - | - | -
AMP transporter, endoplasmic reticulum | AMP C10H12N5O7P [cytoplasm] <-> AMP C10H12N5O7P [endoplasmic_reticulum] | several | - | - | -
Glucuronidated compound transport | Androsterone glucuronide [cytoplasm] + ATP C10H12N5O13P3 [cytoplasm] + H2O [cytoplasm] -> ADP C10H12N5O10P2 [cytoplasm] + H+ [cytoplasm] + Phosphate [cytoplasm] + Androsterone glucuronide [extracellular] | several | - | - | -
Glucuronidated compound transport (ER) | Androsterone glucuronide [cytoplasm] <-> Androsterone glucuronide [endoplasmic_reticulum] | several | - | - | -
Androsterone transport | Andrstrn c [extracellular] <-> Andrstrn c [cytoplasm] | several | - | - | -
Androsterone intracellular transport | Andrstrn c [endoplasmic_reticulum] <-> Andrstrn c [cytoplasm] | several | - | - | -
Aquacob(III)alamin uptake | Aquacob(III)alamin [extracellular] -> Aquacob(III)alamin [cytoplasm] | several | - | - | -
ARAB-Lt | arab-L [extracellular] <-> arab-L [cytoplasm] | several | - | - | -
Fatty acid intracellular transport | Arachidyl coenzyme A [cytoplasm] <-> Arachidyl coenzyme A [peroxisome] | several | - | - | -
Transport into the mitochondria (carnitine) | Arachidyl carnitine [cytoplasm] -> Arachidyl carnitine [mitochondrion] | several | - | - | -
Fatty acid intracellular transport | C20:4-CoA [cytoplasm] <-> C20:4-CoA [peroxisome] | several | - | - | -
L-arginine transport in via sodium symport | arg-L [extracellular] + Sodium [extracellular] -> arg-L [cytoplasm] + Sodium [cytoplasm] | several | - | - | -
ARGtiDF | arg-L [extracellular] -> arg-L [cytoplasm] | several | - | - | -
R group artificial flux (C16:1) | Hexadecenoyl-CoA (n-C16:1CoA) [cytoplasm] + FADH2 [mitochondrion] -> R group 1 Coenzyme A homo sapiens [cytoplasm] + FAD [mitochondrion] | several | - | - | -
R group artificial flux (C18:3, n-3) | Alpha-Linolenoyl-CoA [cytoplasm] + 2 FADH2 [mitochondrion] + H+ [mitochondrion] + NADPH [mitochondrion] -> 1.125 R group 2 Coenzyme A homo sapiens [cytoplasm] + 2 FAD [mitochondrion] + NADP+ [mitochondrion] | several | - | - | -
R group artificial flux | Gamma-linolenoyl-CoA [cytoplasm] + 2 FADH2 [mitochondrion] + H+ [mitochondrion] + NADPH [mitochondrion] -> 1.125 R group 2 Coenzyme A homo sapiens [cytoplasm] + 2 FAD [mitochondrion] + NADP+ [mitochondrion] | several | - | - | -
R group artificial flux | Stearidonyl coenzyme A [cytoplasm] + 2 FADH2 [mitochondrion] + 2 H+ [mitochondrion] + 2 NADPH [mitochondrion] -> 1.125 R group 2 Coenzyme A homo sapiens [cytoplasm] + 2 FAD [mitochondrion] + 2 NADP+ [mitochondrion] | several | - | - | -
R group artificial flux | Dihomo-gamma-linolenyl coenzyme A [cytoplasm] + 2 FADH2 [mitochondrion] + H+ [mitochondrion] + NADPH [mitochondrion] -> 1.25 R group 2 Coenzyme A homo sapiens [cytoplasm] + 2 FAD [mitochondrion] + NADP+ [mitochondrion] | several | - | - | -
R group artificial flux | C20:4-CoA [cytoplasm] + 2 FADH2 [mitochondrion] + 2 H+ [mitochondrion] + 2 NADPH [mitochondrion] -> 1.25 R group 2 Coenzyme A homo sapiens [cytoplasm] + 2 FAD [mitochondrion] + 2 NADP+ [mitochondrion] | several | - | - | -
R group artificial flux | Timnodonyl coenzyme A [cytoplasm] + 3 FADH2 [mitochondrion] + 2 H+ [mitochondrion] + 2 NADPH [mitochondrion] -> 1.25 R group 2 Coenzyme A homo sapiens [cytoplasm] + 3 FAD [mitochondrion] + 2 NADP+ [mitochondrion] | several | - | - | -
R group artificial flux | Adrenyl coenzyme A [cytoplasm] + 2 FADH2 [mitochondrion] + 2 H+ [mitochondrion] + 2 NADPH [mitochondrion] -> 1.375 R group 2 Coenzyme A homo sapiens [cytoplasm] + 2 FAD [mitochondrion] + 2 NADP+ [mitochondrion] | several | - | - | -
R group artificial flux | Linoleic coenzyme A [cytoplasm] + FADH2 [mitochondrion] + H+ [mitochondrion] + NADPH [mitochondrion] -> 1.125 R group 2 Coenzyme A homo sapiens [cytoplasm] + FAD [mitochondrion] + NADP+ [mitochondrion] | several | - | - | -
R group artificial flux | Clupanodonyl CoA [cytoplasm] + 3 FADH2 [mitochondrion] + 2 H+ [mitochondrion] + 2 NADPH [mitochondrion] -> 1.375 R group 2 Coenzyme A homo sapiens [cytoplasm] + 3 FAD [mitochondrion] + 2 NADP+ [mitochondrion] | several | - | - | -
R group artificial flux | Docosa-4,7,10,13,16-pentaenoyl coenzyme A [cytoplasm] + 3 FADH2 [mitochondrion] + 2 H+ [mitochondrion] + 2 NADPH [mitochondrion] -> 1.375 R group 2 Coenzyme A homo sapiens [cytoplasm] + 3 FAD [mitochondrion] + 2 NADP+ [mitochondrion] | several | - | - | -
R group artificial flux | Cervonyl coenzyme A [cytoplasm] + 3 FADH2 [mitochondrion] + 3 H+ [mitochondrion] + 3 NADPH [mitochondrion] -> 1.375 R group 2 Coenzyme A homo sapiens [cytoplasm] + 3 FAD [mitochondrion] + 3 NADP+ [mitochondrion] | several | - | - | -
R group artificial flux | Octadecenoyl-CoA (n-C18:1CoA) [cytoplasm] + FADH2 [mitochondrion] -> 1.125 R group 3 Coenzyme A homo sapiens [cytoplasm] + FAD [mitochondrion] | several | - | - | -
R group artificial flux | Vaccenyl coenzyme A [cytoplasm] + FADH2 [mitochondrion] -> 1.125 R group 3 Coenzyme A homo sapiens [cytoplasm] + FAD [mitochondrion] | several | - | - | -
R group artificial flux | Linoelaidyl coenzyme A [cytoplasm] + 2 FADH2 [mitochondrion] -> 1.125 R group 3 Coenzyme A homo sapiens [cytoplasm] + 2 FAD [mitochondrion] | several | - | - | -
R group artificial flux | Hexadecenoyl-CoA (n-C16:1CoA) [cytoplasm] + FADH2 [mitochondrion] -> R group 4 Coenzyme A homo sapiens [cytoplasm] + FAD [mitochondrion] | several | - | - | -
R group artificial flux | Octadecenoyl-CoA (n-C18:1CoA) [cytoplasm] + FADH2 [mitochondrion] -> 1.125 R group 4 Coenzyme A homo sapiens [cytoplasm] + FAD [mitochondrion] | several | - | - | -
R group artificial flux | Vaccenyl coenzyme A [cytoplasm] + FADH2 [mitochondrion] -> 1.125 R group 4 Coenzyme A homo sapiens [cytoplasm] + FAD [mitochondrion] | several | - | - | -
R group artificial flux | Linoelaidyl coenzyme A [cytoplasm] + 2 FADH2 [mitochondrion] -> 1.125 R group 4 Coenzyme A homo sapiens [cytoplasm] + 2 FAD [mitochondrion] | several | - | - | -
R group artificial flux | Nervonyl coenzyme A [cytoplasm] + FADH2 [mitochondrion] -> 1.5 R group 4 Coenzyme A homo sapiens [cytoplasm] + FAD [mitochondrion] | several | - | - | -
R group artificial flux | Trans-Octadec-2-enoyl-CoA [cytoplasm] + FADH2 [mitochondrion] -> 1.125 R group 4 Coenzyme A homo sapiens [cytoplasm] + FAD [mitochondrion] | several | - | - | -
R group artificial flux | Trans-Hexadec-2-enoyl-CoA [cytoplasm] + FADH2 [mitochondrion] -> R group 6 Coenzyme A homo sapiens [cytoplasm] + FAD [mitochondrion] | several | - | - | -
L-ascorbate transport via facilitated diffusion | ascb-L [extracellular] <-> ascb-L [cytoplasm] | several | - | - | -
L-ascorbate transport via proton symport | ascb-L [extracellular] + Sodium [extracellular] <-> ascb-L [cytoplasm] + Sodium [cytoplasm] | several | - | - | -
ADP/ATP transporter, endoplasmic reticulum | ATP C10H12N5O13P3 [cytoplasm] + ADP C10H12N5O10P2 [endoplasmic_reticulum] <-> ADP C10H12N5O10P2 [cytoplasm] + ATP C10H12N5O13P3 [endoplasmic_reticulum] | several | 2.7.4.6 | - | -
AMP/ATP transporter, endoplasmic reticulum | ATP C10H12N5O13P3 [cytoplasm] + AMP C10H12N5O7P [endoplasmic_reticulum] <-> AMP C10H12N5O7P [cytoplasm] + ATP C10H12N5O13P3 [endoplasmic_reticulum] | several | - | - | -
ATP synthase (four protons for one ATP) | 4 H+ [cytoplasm] + ADP C10H12N5O10P2 [mitochondrion] + Phosphate [mitochondrion] -> ATP C10H12N5O13P3 [mitochondrion] + 3 H+ [mitochondrion] + H2O [mitochondrion] | several | 3.6.3.14 | - | -
V-type ATPase, H+ transporting, lysosomal | ATP C10H12N5O13P3 [cytoplasm] + 3 H+ [cytoplasm] + H2O [cytoplasm] -> ADP C10H12N5O10P2 [cytoplasm] + Phosphate [cytoplasm] + 4 H+ [lysosome] | several | 3.6.3.14 | - | -
ADP/ATP transporter, mitochondrial | ADP C10H12N5O10P2 [cytoplasm] + ATP C10H12N5O13P3 [mitochondrion] -> ATP C10H12N5O13P3 [cytoplasm] + ADP C10H12N5O10P2 [mitochondrion] | several | 2.7.4.6 | - | -
ATP diffusion in nucleus | ATP C10H12N5O13P3 [cytoplasm] <-> ATP C10H12N5O13P3 [nucleus] | several | - | - | -
ATP transporter, peroxisomal | ATP C10H12N5O13P3 [cytoplasm] <-> ATP C10H12N5O13P3 [peroxisome] | several | - | - | -
Alpha-Tocopherol (Vit. E) transport | Alpha-Tocopherol [extracellular] -> Alpha-Tocopherol [cytoplasm] | several | - | - | -
Alpha-tocotrienol (Vit. E) transport | Alpha-Tocotrienol [extracellular] -> Alpha-Tocotrienol [cytoplasm] | several | - | - | -
Asn-X-Ser/Thrtr | Asn-X-Ser/Thr [endoplasmic_reticulum] <-> Asn-X-Ser/Thr [lysosome] | several | - | - | -
B-alanine secretion via secretory vesicle (ATP driven) | 3 ala-B [cytoplasm] + ATP C10H12N5O13P3 [cytoplasm] + H2O [cytoplasm] -> ADP C10H12N5O10P2 [cytoplasm] + H+ [cytoplasm] + Phosphate [cytoplasm] + 3 ala-B [extracellular] | several | - | - | -
Beta-alanine transport, mitochondria | ala-B [cytoplasm] <-> ala-B [mitochondrion] | several | - | - | -
(R)-3-Hydroxybutanoate transport via H+ symport | (R)-3-Hydroxybutanoate [extracellular] + H+ [extracellular] <-> (R)-3-Hydroxybutanoate [cytoplasm] + H+ [cytoplasm] | several | - | - | -
(R)-3-Hydroxybutanoate mitochondrial transport via H+ symport | (R)-3-Hydroxybutanoate [cytoplasm] + H+ [cytoplasm] <-> (R)-3-Hydroxybutanoate [mitochondrion] + H+ [mitochondrion] | several | - | - | -
Biocytin transport, nuclear | Biocyt c [cytoplasm] <-> Biocyt c [nucleus] | several | - | - | -
BTNt2 | Biotin [extracellular] + H+ [extracellular] <-> Biotin [cytoplasm] + H+ [cytoplasm] | several | - | - | -
Biotin reversible transport via proton symport, mitochondria | Biotin [cytoplasm] + H+ [cytoplasm] <-> Biotin [mitochondrion] + H+ [mitochondrion] | several | - | - | -
Biotin transport, nuclear | Biotin [cytoplasm] <-> Biotin [nucleus] | several | - | - | -
Biotin transport via sodium symport | ATP C10H12N5O13P3 [cytoplasm] + H2O [cytoplasm] + Biotin [extracellular] + 2 Sodium [extracellular] -> ADP C10H12N5O10P2 [cytoplasm] + Biotin [cytoplasm] + H+ [cytoplasm] + 2 Sodium [cytoplasm] + Phosphate [cytoplasm] | several | - | - | -
Biotin uptake (antiport) | H+ [cytoplasm] + Biotin [extracellular] -> Biotin [cytoplasm] + H+ [extracellular] | several | - | - | -
Butyrate transport via proton symport, reversible | Butyrate (n-C4:0) [extracellular] + H+ [extracellular] <-> Butyrate (n-C4:0) [cytoplasm] + H+ [cytoplasm] | several | - | - | -
Butyrate mitochondrial transport via proton symport, reversible | Butyrate (n-C4:0) [cytoplasm] + H+ [cytoplasm] <-> Butyrate (n-C4:0) [mitochondrion] + H+ [mitochondrion] | several | - | - | -
Beta-Tocopherol (Vit. E) transport | Beta-Tocopherol [extracellular] -> Beta-Tocopherol [cytoplasm] | several | - | - | -
Benzoate transport (diffusion) | Benzoate [extracellular] <-> Benzoate [cytoplasm] | several | - | - | -
Benzene transporter, endoplasmic reticulum | Benzoate [cytoplasm] <-> Benzoate [endoplasmic_reticulum] | several | - | - | -
C160 transport into the mitochondria | L-Palmitoylcarnitine [cytoplasm] -> L-Palmitoylcarnitine [mitochondrion] | several | - | - | -
C161 transport into the mitochondria | Trans-Hexadec-2-enoyl carnitine [cytoplasm] -> Trans-Hexadec-2-enoyl carnitine [mitochondrion] | several | - | - | -
C161 transport into the mitochondria | Hexadecenoyl carnitine [cytoplasm] -> Hexadecenoyl carnitine [mitochondrion] | several | - | - | -
C180 transport into the mitochondria | Stearoylcarnitine [cytoplasm] -> Stearoylcarnitine [mitochondrion] | several | - | - | -
C181 transport into the mitochondria | Octadecenoyl carnitine [cytoplasm] -> Octadecenoyl carnitine [mitochondrion] | several | - | - | -
Arachidonic acid transport into the mitochondria | C20:4 carnitine [cytoplasm] -> C20:4 carnitine [mitochondrion] | several | - | - | -
Fatty acid intracellular transport | Cervonyl coenzyme A [cytoplasm] <-> Cervonyl coenzyme A [peroxisome] | several | - | - | -
C226 transport into the mitochondria | Cervonyl carnitine [cytoplasm] -> Cervonyl carnitine [mitochondrion] | several | - | - | -
CAMP transport (ATP-dependent) | ATP C10H12N5O13P3 [cytoplasm] + CAMP C10H11N5O6P [cytoplasm] + H2O [cytoplasm] -> ADP C10H12N5O10P2 [cytoplasm] + H+ [cytoplasm] + Phosphate [cytoplasm] + CAMP C10H11N5O6P [extracellular] | several | - | - | -
Cob(II)alamine transport, mitochondrial | Cob II alamin C62H88CoN13O14P [cytoplasm] -> Cob II alamin C62H88CoN13O14P [mitochondrion] | several | - | - | -
Carbamoyl phosphate transport, endoplasmic reticulum | Carbamoyl phosphate [cytoplasm] + Phosphate [cytoplasm] + Diphosphate [cytoplasm] <-> Carbamoyl phosphate [endoplasmic_reticulum] + Phosphate [endoplasmic_reticulum] + Diphosphate [endoplasmic_reticulum] | several | - | - | -
Calcitroic acid transport from cytosol | Calcitroic acid (D3) [cytoplasm] -> Calcitroic acid (D3) [extracellular] | several | - | - | -
Intracellular transport | CDP diacylglycerol (homo sapiens) [cytoplasm] <-> CDP diacylglycerol (homo sapiens) [mitochondrion] | several | - | - | -
Ceramide transport protein | Ceramide (homo sapiens) [cytoplasm] <-> Ceramide (homo sapiens) [Golgi] | several | - | - | -
Ceramide transport protein | Ceramide (homo sapiens) [cytoplasm] <-> Ceramide (homo sapiens) [endoplasmic_reticulum] | several | - | - | -
Ceramide transport protein | Glucocerebroside (homo sapiens) [cytoplasm] <-> Glucocerebroside (homo sapiens) [Golgi] | several | - | - | -
Ceramide transport protein | Glucocerebroside (homo sapiens) [cytoplasm] <-> Glucocerebroside (homo sapiens) [endoplasmic_reticulum] | several | - | - | -
CGMP transport (ATP-dependent) | 3',5'-Cyclic GMP [cytoplasm] + ATP C10H12N5O13P3 [cytoplasm] + H2O [cytoplasm] -> ADP C10H12N5O10P2 [cytoplasm] + H+ [cytoplasm] + Phosphate [cytoplasm] + 3',5'-Cyclic GMP [extracellular] | several | - | - | -
Cholate transport via sodium cotransport | Cholate c [extracellular] + 2 Sodium [extracellular] -> Cholate c [cytoplasm] + 2 Sodium [cytoplasm] | several | - | - | -
Choline phosphate intracellular transport | Choline phosphate C5H13NO4P [cytoplasm] <-> Choline phosphate C5H13NO4P [Golgi] | several | - | - | -
Choline phosphate intracellular transport | Choline phosphate C5H13NO4P [cytoplasm] <-> Choline phosphate C5H13NO4P [lysosome] | several | - | - | -
Choline, sodium cotransport | Choline C5H14NO [extracellular] + Sodium [extracellular] <-> Choline C5H14NO [cytoplasm] + Sodium [cytoplasm] | several | - | - | -
Choline transport via diffusion (cytosol to mitochondria) | Choline C5H14NO [cytoplasm] <-> Choline C5H14NO [mitochondrion] | several | - | - | -
Choline intracellular transport | Choline C5H14NO [Golgi] <-> Choline C5H14NO [cytoplasm] | several | - | - | -
Choline transport, nuclear through pores | Choline C5H14NO [cytoplasm] <-> Choline C5H14NO [nucleus] | several | - | - | -
Choline intracellular transport | Choline C5H14NO [endoplasmic_reticulum] <-> Choline C5H14NO [cytoplasm] | several | - | - | -
Choline uniport | Choline C5H14NO [extracellular] <-> Choline C5H14NO [cytoplasm] | several | - | - | -
Cholesterol intracellular transport | Chsterol c [lysosome] <-> Chsterol c [mitochondrion] | several | - | - | -
Cholesterol intracellular transport | Chsterol c [endoplasmic_reticulum] <-> Chsterol c [mitochondrion] | several | - | - | -
Cholesterol intracellular transport | Chsterol c [cytoplasm] <-> Chsterol c [mitochondrion] | several | - | - | -
Cholesterol efflux (ATP depedent), golgi | ATP C10H12N5O13P3 [cytoplasm] + H2O [cytoplasm] + Chsterol c [Golgi] -> ADP C10H12N5O10P2 [cytoplasm] + Chsterol c [cytoplasm] + H+ [cytoplasm] + Phosphate [cytoplasm] | several | - | - | -
Cholesterol efflux (ATP depedent) | ATP C10H12N5O13P3 [cytoplasm] + Chsterol c [cytoplasm] + H2O [cytoplasm] -> ADP C10H12N5O10P2 [cytoplasm] + H+ [cytoplasm] + Phosphate [cytoplasm] + Chsterol c [extracellular] | several | - | - | -
Citrate transport via sodium symport | Citrate [extracellular] + 2 Sodium [extracellular] <-> Citrate [cytoplasm] + 2 Sodium [cytoplasm] | several | - | - | -
Citrate transport via sodium symport | Citrate [extracellular] + 4 Sodium [extracellular] <-> Citrate [cytoplasm] + 4 Sodium [cytoplasm] | several | - | - | -
Fatty acid intracellular transport | Clupanodonyl CoA [cytoplasm] <-> Clupanodonyl CoA [peroxisome] | several | - | - | -
Transport into the mitochondria (carnitine) | Clupanodonyl carnitine [cytoplasm] -> Clupanodonyl carnitine [mitochondrion] | several | - | - | -
Fatty acid transport via diffusion | Clupanodonic acid [extracellular] <-> Clupanodonic acid [cytoplasm] | several | - | - | -
CMP-Sia nuclear export | CMP-N-acetylneuraminate [nucleus] -> CMP-N-acetylneuraminate [cytoplasm] | several | - | - | -
CMP-Sia Golgi transport via CMP antiport | CMP-N-acetylneuraminate [cytoplasm] + CMP C9H12N3O8P [Golgi] <-> CMP C9H12N3O8P [cytoplasm] + CMP-N-acetylneuraminate [Golgi] | several | - | - | -
CO2 transporter via diffusion | CO2 [extracellular] <-> CO2 [cytoplasm] | several | - | - | -
CO2 endoplasmic reticular transport via diffusion | CO2 [cytoplasm] <-> CO2 [endoplasmic_reticulum] | several | - | - | -
CO2 Golgi transport | CO2 [cytoplasm] <-> CO2 [Golgi] | several | - | - | -
CO2 transport  diffusion   mitochondrial | CO2 [cytoplasm] <-> CO2 [mitochondrion] | several | - | - | -
CO2 nuclear transport via diffusion | CO2 [nucleus] <-> CO2 [cytoplasm] | several | - | - | -
CO2 peroxisomal transport | CO2 [cytoplasm] <-> CO2 [peroxisome] | several | - | - | -
CoA transport in Golgi via diffusion | CoA [cytoplasm] <-> CoA [Golgi] | several | - | - | -
CoA transport in lysosome via diffusion | CoA [cytoplasm] <-> CoA [lysosome] | several | - | - | -
COAtm | CoA [cytoplasm] <-> CoA [mitochondrion] | several | - | - | -
Coenzyme A transport  nuclear | CoA [cytoplasm] <-> CoA [nucleus] | several | - | - | -
Coenzyme A transport, peroxisomal | CoA [cytoplasm] <-> CoA [peroxisome] | several | - | - | -
COA transporter, endoplasmic reticulum | CoA [cytoplasm] <-> CoA [endoplasmic_reticulum] | several | - | - | -
Xenobiotic transport | Coumarin; 2H-1-Benzopyran-2-one [extracellular] <-> Coumarin; 2H-1-Benzopyran-2-one [cytoplasm] | several | - | - | -
CO transporter via diffusion | Carbon monoxide [cytoplasm] <-> Carbon monoxide [extracellular] | several | - | - | -
CREATt4(2)r | Creatine cytosol [extracellular] + 2 Sodium [extracellular] <-> Creatine cytosol [cytoplasm] + 2 Sodium [cytoplasm] | several | - | - | -
Creatine transport to/from mitochondria via diffusion | Creatine cytosol [cytoplasm] -> Creatine cytosol [mitochondrion] | several | - | - | -
Crmp hs transport | Ceramide 1-phosphate [cytoplasm] <-> Ceramide 1-phosphate [extracellular] | several | - | - | -
L carnitine transport out of mitochondria via diffusion | L-Carnitine [mitochondrion] -> L-Carnitine [cytoplasm] | several | - | - | -
Carnitine-propcarnitine carrier, peroxisomal | L-Carnitine [cytoplasm] + Propionyl-carnitine [peroxisome] -> Propionyl-carnitine [cytoplasm] + L-Carnitine [peroxisome] | several | - | - | -
Transport into the mitochondria from cytosol (carnitine) | Propionyl-carnitine [cytoplasm] -> Propionyl-carnitine [mitochondrion] | several | - | - | -
Carnitine acetylcarnitine carrier  peroxisomal | L-Carnitine [cytoplasm] + O Acetylcarnitine C9H17NO4 [peroxisome] -> O Acetylcarnitine C9H17NO4 [cytoplasm] + L-Carnitine [peroxisome] | several | - | - | -
O acetylcarnintine transport into mitochondria via diffusion | O Acetylcarnitine C9H17NO4 [cytoplasm] -> O Acetylcarnitine C9H17NO4 [mitochondrion] | several | - | - | -
L carnitine reversible transport | L-Carnitine [extracellular] <-> L-Carnitine [cytoplasm] | several | - | - | -
L-carnitine outward transport (H+ antiport) | L-Carnitine [cytoplasm] + H+ [extracellular] -> H+ [cytoplasm] + L-Carnitine [extracellular] | several | - | - | -
CRNtuIR | L-Carnitine [extracellular] -> L-Carnitine [cytoplasm] | several | - | - | -
L-carnitine inward transport by Na+ symport | L-Carnitine [extracellular] + Sodium [extracellular] -> L-Carnitine [cytoplasm] + Sodium [cytoplasm] | several | - | - | -
Carnitine transport peroxisome to mitochondria | 4,8 dimethylnonanoyl carnitine [peroxisome] <-> 4,8 dimethylnonanoyl carnitine [mitochondrion] | several | - | - | -
4,8 dimethylnonanoyl crn transport | 4,8 dimethylnonanoyl carnitine [cytoplasm] <-> 4,8 dimethylnonanoyl carnitine [mitochondrion] | several | - | - | -
Cortisol transport | Crtsl c [extracellular] <-> Crtsl c [cytoplasm] | several | - | - | -
Cortisol intracellular transport | Crtsl c [cytoplasm] <-> Crtsl c [mitochondrion] | several | - | - | -
Cortisol intracellular transport | Crtsl c [cytoplasm] <-> Crtsl c [endoplasmic_reticulum] | several | - | - | -
Corticosterone transport | Corticosterone [extracellular] <-> Corticosterone [cytoplasm] | several | - | - | -
Corticosterone intracellular transport | Corticosterone [cytoplasm] <-> Corticosterone [mitochondrion] | several | - | - | -
Corticosterone intracellular transport | Corticosterone [cytoplasm] <-> Corticosterone [endoplasmic_reticulum] | several | - | - | -
Cytosine transport via facilated diffusion | Cytosine [extracellular] <-> Cytosine [cytoplasm] | several | - | - | -
Chondroitin sulfate A transport, golgi to extracellular | Chondroitin sulfate A (GalNAc4S-GlcA) proteoglycan [Golgi] -> Chondroitin sulfate A (GalNAc4S-GlcA) proteoglycan [extracellular] | several | - | - | -
Chondroitin sulfate A transport, extracellular to lysosome | Chondroitin sulfate A (GalNAc4S-GlcA) proteoglycan [extracellular] -> Chondroitin sulfate A (GalNAc4S-GlcA) proteoglycan [lysosome] | several | - | - | -
Chondroitin sulfate B transport, golgi to extracellular | Chondroitin sulfate B / dermatan sulfate (IdoA2S-GalNAc4S) proteoglycan [Golgi] -> Chondroitin sulfate B / dermatan sulfate (IdoA2S-GalNAc4S) proteoglycan [extracellular] | several | - | - | -
Chondroitin sulfate B transport, extracellular to lysosome | Chondroitin sulfate B / dermatan sulfate (IdoA2S-GalNAc4S) proteoglycan [extracellular] -> Chondroitin sulfate B / dermatan sulfate (IdoA2S-GalNAc4S) proteoglycan [lysosome] | several | - | - | -
Chondroitin sulfate C transport, golgi to extracellular | Chondroitin sulfate C (GalNAc6S-GlcA) proteoglycan [Golgi] -> Chondroitin sulfate C (GalNAc6S-GlcA) proteoglycan [extracellular] | several | - | - | -
Chondroitin sulfate C transport, extracellular to lysosome | Chondroitin sulfate C (GalNAc6S-GlcA) proteoglycan [extracellular] -> Chondroitin sulfate C (GalNAc6S-GlcA) proteoglycan [lysosome] | several | - | - | -
Chondroitin sulfate D transport, golgi to extracellular | Chondroitin sulfate D (GlcNAc6S-GlcA2S) proteoglycan [Golgi] -> Chondroitin sulfate D (GlcNAc6S-GlcA2S) proteoglycan [extracellular] | several | - | - | -
Chondroitin sulfate D transport, extracellular to lysosome | Chondroitin sulfate D (GlcNAc6S-GlcA2S) proteoglycan [extracellular] -> Chondroitin sulfate D (GlcNAc6S-GlcA2S) proteoglycan [lysosome] | several | - | - | -
Chondroitin sulfate E transport, golgi to extracellular | Chondroitin sulfate E (GalNAc4,6diS-GlcA) proteoglycan [Golgi] -> Chondroitin sulfate E (GalNAc4,6diS-GlcA) proteoglycan [extracellular] | several | - | - | -
Chondroitin sulfate E transport, extracellular to lysosome | Chondroitin sulfate E (GalNAc4,6diS-GlcA) proteoglycan [extracellular] -> Chondroitin sulfate E (GalNAc4,6diS-GlcA) proteoglycan [lysosome] | several | - | - | -
CTP diffusion in nucleus | CTP C9H12N3O14P3 [cytoplasm] <-> CTP C9H12N3O14P3 [nucleus] | several | - | - | -
Cyanide transport via diffusion (extracellular to cytosol) | Hydrogen cyanide [extracellular] <-> Hydrogen cyanide [cytoplasm] | several | - | - | -
Cyanide transport via diffusion (mitochondrial) | Hydrogen cyanide [cytoplasm] <-> Hydrogen cyanide [mitochondrion] | several | - | - | -
Cytidine facilated transport in cytosol | Cytidine [extracellular] <-> Cytidine [cytoplasm] | several | - | - | -
Cytidine facilated transport from lysosome | Cytidine [lysosome] <-> Cytidine [cytoplasm] | several | - | - | -
Cytidine facilated transport in mitochondria | Cytidine [cytoplasm] <-> Cytidine [mitochondrion] | several | - | - | -
Cytidine  transport in nucleus | Cytidine [cytoplasm] <-> Cytidine [nucleus] | several | - | - | -
Cytidine transport in via sodium symport | Cytidine [extracellular] + Sodium [extracellular] -> Cytidine [cytoplasm] + Sodium [cytoplasm] | several | - | - | -
Cytidine transport (1:2 Na/cytd cotransport) | Cytidine [extracellular] + 2 Sodium [extracellular] -> Cytidine [cytoplasm] + 2 Sodium [cytoplasm] | several | - | - | -
D-LACt2 | H+ [extracellular] + lac-D [extracellular] <-> H+ [cytoplasm] + lac-D [cytoplasm] | several | - | - | -
D-LACtm | H+ [cytoplasm] + lac-D [cytoplasm] <-> H+ [mitochondrion] + lac-D [mitochondrion] | several | - | - | -

Subsystem: Transport reactions